L-proline biosynthesis in Delftia acidovorans (strain DSM 14801 / SPH-1)

Class: Amino-acid biosynthesis

Sub-pathway: L-glutamate 5-semialdehyde from L-glutamate
Step 1 of 2: Glutamate 5-kinase, gene proB (Daci_5483), UniProt A9BP67, EC 2.7.2.11
  L-glutamate + ATP = L-glutamyl 5-phosphate + ADP [RHEA:14877]
  Location: Cytoplasm
  Function: Catalyzes the transfer of a phosphate group to glutamate to form L-glutamate 5-phosphate.
  Evidence for the pathway: by sequence model
Step 2 of 2: Gamma-glutamyl phosphate reductase, gene proA (Daci_6000), UniProt A9C1G5, EC 1.2.1.41
  L-glutamate 5-semialdehyde + phosphate + NADP(+) = L-glutamyl 5-phosphate + NADPH + H(+) [RHEA:19541]
  Location: Cytoplasm
  Function: Catalyzes the NADPH-dependent reduction of L-glutamate 5-phosphate into L-glutamate 5-semialdehyde and phosphate. The product spontaneously undergoes cyclization to form 1-pyrroline-5-carboxylate.
  Evidence for the pathway: by sequence model
